zdhhc13 (ZFIN:ZDB-GENE-041212-79)
Organism: Danio rerio
Type: Gene Ontology causal activity model

Annotated activities:
- zdhhc13 acts causally upstream of or within regulation of ectodermal cell fate specification [PMID 24702307]
- zdhhc13 acts causally upstream of or within regulation of BMP signaling pathway [PMID 24702307]
- zdhhc13 acts causally upstream of or within BMP signaling pathway (part of mesodermal cell fate specification) [PMID 24702307]